Pathway: XMP biosynthesis via salvage pathway
Organism: Histophilus somni (strain 129Pt) (Haemophilus somnus)

Class: Purine metabolism

Sub-pathway: XMP from xanthine
Step 1 of 1: Xanthine-guanine phosphoribosyltransferase, gene gpt (HS_0003), UniProt Q0I1C0, EC 2.4.2.-, 2.4.2.22
  guanine + 5-phospho-alpha-D-ribose 1-diphosphate => GMP + diphosphate [RHEA:25424]
  xanthine + 5-phospho-alpha-D-ribose 1-diphosphate => XMP + diphosphate [RHEA:10800]
  hypoxanthine + 5-phospho-alpha-D-ribose 1-diphosphate => IMP + diphosphate [RHEA:17973]
  Cofactors: Mg(2+)
  Location: Cell inner membrane; Peripheral membrane protein
  Function: Purine salvage pathway enzyme that catalyzes the transfer of the ribosyl-5-phosphate group from 5-phospho-alpha-D-ribose 1-diphosphate (PRPP) to the N9 position of the 6-oxopurines guanine and xanthine to form the corresponding ribonucleotides GMP (guanosine 5'-monophosphate) and XMP (xanthosine 5'-monophosphate), with the release of PPi. To a lesser extent, also acts on hypoxanthine.
  Evidence for the pathway: by sequence model
